# 4-coumarate:oxygen oxidoreductase
KEGG reaction R02950

Equation
4-Coumarate + Oxygen + Caffeate <=> Caffeate + H2O + Caffeoquinone

Compounds
* H2O (C00001, H2O)
* Oxygen (C00007, O2)
* 4-Coumarate (C00811, C9H8O3)
* Caffeate (C01197, C9H8O4)
* Caffeoquinone (C16828, C9H6O4)

Substrate-product pairs
* 4-Coumarate / Caffeate (RC00046)

Enzymes
* tyrosinase (EC 1.14.18.1)
